ZBTB18 (zinc finger protein 238)
Signalling relations curated in SPIKE. Organism: Homo sapiens.

- Upstream: ATM regulates (effect not stated) ZBTB18 by phosphorylation [Matsuoka 2007, PMID 17525332]
- Interacts with: PAK1 (Y2H) [PMID 20936779]